Monoglucosyl-1,2 dimyristoylglycerol (cpd15738) in ModelSEED biochemistry

formula C37H70O10, charge 0, mass 674.0

Formed in:
- UDP-glucose + 1,2-Diacyl-sn-glycerol ditetradecanoyl <=> UDP + H+ + Monoglucosyl-1,2 dimyristoylglycerol (rxn10281)
Consumed in:
- 0.01816 phosphatidylethanolamine ditetradecanoyl + 0.07327 phosphatidylethanolamine dihexadecanoyl + 0.02483 phosphatidylethanolamine dioctadecanoyl + 0.005699 Phosphatidylglycerol ditetradecanoyl + 0.02308 Phosphatidylglycerol dihexadecanoyl + 0.007846 Phosphatidylglycerol dioctadecanoyl + 0.05369 Diisoheptadecanoylphosphatidylethanolamine + 0.1262 Dianteisoheptadecanoylphosphatidylethanolamine + 0.008684 Diisotetradecanoylphosphatidylethanolamine + 0.1459 Diisopentadecanoylphosphatidylethanolamine + 0.2473 Dianteisopentadecanoylphosphatidylethanolamine + 0.0341 Diisohexadecanoylphosphatidylethanolamine + 0.008709 Triglucosyl-1,2 dipalmitoylglycerol + 0.002095 Triglucosyl-1,2 dimyristoylglycerol + 0.003029 Triglucosyl-1,2 distearoylglycerol + 0.006468 Triglucosyl-1,2 diisoheptadecanoylglycerol + 0.0152 Triglucosyl-1,2 dianteisoheptadecanoylglycerol + 0.001002 Triglucosyl-1,2 diisotetradecanoylglycerol + 0.0171 Triglucosyl-1,2 diisopentadecanoylglycerol + 0.02897 Triglucosyl-1,2 dianteisopentadecanoylglycerol + 0.004053 Triglucosyl-1,2 diisohexadecanoylglycerol + 0.01694 Diisoheptadecanoylphosphatidylglycerol + 0.03982 Dianteisoheptadecanoylphosphatidylglycerol + 0.002726 Diisotetradecanoylphosphatidylglycerol + 0.04589 Diisopentadecanoylphosphatidylglycerol + 0.07776 Dianteisopentadecanoylphosphatidylglycerol + 0.01074 Diisohexadecanoylphosphatidylglycerol + 0.01447 Diglucosyl-1,2 dipalmitoylglycerol + 0.003517 Diglucosyl-1,2 dimyristoylglycerol + 0.004989 Diglucosyl-1,2 distearoylglycerol + 0.0107 Diglucosyl-1,2 diisoheptadecanoylglycerol + 0.02515 Diglucosyl-1,2 dianteisoheptadecanoylglycerol + 0.001682 Diglucosyl-1,2 diisotetradecanoylglycerol + 0.02855 Diglucosyl-1,2 diisopentadecanoylglycerol + 0.04838 Diglucosyl-1,2 dianteisopentadecanoylglycerol + 0.006735 Diglucosyl-1,2 diisohexadecanoylglycerol + 0.01119 Monoglucosyl-1,2 dipalmitoylglycerol + 0.00276 Monoglucosyl-1,2 dimyristoylglycerol + 0.003807 Monoglucosyl-1,2 distearoylglycerol + 0.008216 Monoglucosyl-1,2 diisoheptadecanoylglycerol + 0.01931 Monoglucosyl-1,2 dianteisoheptadecanoylglycerol + 0.00132 Monoglucosyl-1,2 diisotetradecanoylglycerol + 0.02224 Monoglucosyl-1,2 diisopentadecanoylglycerol + 0.03768 Monoglucosyl-1,2 dianteisopentadecanoylglycerol + 0.005208 Monoglucosyl-1,2 diisohexadecanoylglycerol + 0.002845 Palmitoyllysylphophatidylglycerol + 0.0006934 Myristoyllysylphophatidylglycerol + 0.0009777 Stearoyllysylphophatidylglycerol + 0.0021 Isoheptadecanoyllysylphophatidylglycerol + 0.004935 Anteisoheptadecanoyllysylphophatidylglycerol + 0.0003316 Isotetradecanoyllysylphophatidylglycerol + 0.005621 Isopentadecanoyllysylphophatidylglycerol + 0.009523 Anteisopentadecanoyllysylphophatidylglycerol + 0.001324 Isohexadecanoyllysylphophatidylglycerol + 0.0005977 Palmitoylcardiolipin (B. subtilis) + 0.0001484 Myristoylcardiolipin (B. subtilis) + 0.0002022 Stearoylcardiolipin (B. subtilis) + 0.0004375 Isoheptadecanoylcardiolipin (B. subtilis) + 0.001028 Anteisoheptadecanoylcardiolipin (B. subtilis) + 0.001192 Isopentadecanoylcardiolipin (B. subtilis) + 0.002019 Anteisopentadecanoylcardiolipin (B. subtilis) + 0.0002781 Isohexadecanoylcardiolipin (B. subtilis) <=> Lipid composition of B. subtilis (rxn10201)
- UDP-glucose + Monoglucosyl-1,2 dimyristoylglycerol <=> UDP + H+ + Diglucosyl-1,2 dimyristoylglycerol (rxn10272)
- 0.0115188 Phosphatidylglycerol ditetradecanoyl + 0.0466491 Phosphatidylglycerol dihexadecanoyl + 0.0158583 Phosphatidylglycerol dioctadecanoyl + 0.0176025 Triglucosyl-1,2 dipalmitoylglycerol + 0.00423439 Triglucosyl-1,2 dimyristoylglycerol + 0.00612218 Triglucosyl-1,2 distearoylglycerol + 0.0130731 Triglucosyl-1,2 diisoheptadecanoylglycerol + 0.0307221 Triglucosyl-1,2 dianteisoheptadecanoylglycerol + 0.00202523 Triglucosyl-1,2 diisotetradecanoylglycerol + 0.0345623 Triglucosyl-1,2 diisopentadecanoylglycerol + 0.0585539 Triglucosyl-1,2 dianteisopentadecanoylglycerol + 0.00819188 Triglucosyl-1,2 diisohexadecanoylglycerol + 0.0342389 Diisoheptadecanoylphosphatidylglycerol + 0.0804838 Dianteisoheptadecanoylphosphatidylglycerol + 0.00550976 Diisotetradecanoylphosphatidylglycerol + 0.0927524 Diisopentadecanoylphosphatidylglycerol + 0.157168 Dianteisopentadecanoylphosphatidylglycerol + 0.0217076 Diisohexadecanoylphosphatidylglycerol + 0.0292466 Diglucosyl-1,2 dipalmitoylglycerol + 0.00710852 Diglucosyl-1,2 dimyristoylglycerol + 0.0100837 Diglucosyl-1,2 distearoylglycerol + 0.0216267 Diglucosyl-1,2 diisoheptadecanoylglycerol + 0.0508329 Diglucosyl-1,2 dianteisoheptadecanoylglycerol + 0.00339964 Diglucosyl-1,2 diisotetradecanoylglycerol + 0.057705 Diglucosyl-1,2 diisopentadecanoylglycerol + 0.0977851 Diglucosyl-1,2 dianteisopentadecanoylglycerol + 0.0136127 Diglucosyl-1,2 diisohexadecanoylglycerol + 0.0226171 Monoglucosyl-1,2 dipalmitoylglycerol + 0.00557848 Monoglucosyl-1,2 dimyristoylglycerol + 0.00769467 Monoglucosyl-1,2 distearoylglycerol + 0.0166061 Monoglucosyl-1,2 diisoheptadecanoylglycerol + 0.0390292 Monoglucosyl-1,2 dianteisoheptadecanoylglycerol + 0.00266797 Monoglucosyl-1,2 diisotetradecanoylglycerol + 0.0449513 Monoglucosyl-1,2 diisopentadecanoylglycerol + 0.0761584 Monoglucosyl-1,2 dianteisopentadecanoylglycerol + 0.0105264 Monoglucosyl-1,2 diisohexadecanoylglycerol + 0.00575028 Palmitoyllysylphophatidylglycerol + 0.00140149 Myristoyllysylphophatidylglycerol + 0.00197612 Stearoyllysylphophatidylglycerol + 0.0042445 Isoheptadecanoyllysylphophatidylglycerol + 0.00997457 Anteisoheptadecanoyllysylphophatidylglycerol + 0.000670226 Isotetradecanoyllysylphophatidylglycerol + 0.0113611 Isopentadecanoyllysylphophatidylglycerol + 0.0192478 Anteisopentadecanoyllysylphophatidylglycerol + 0.00267606 Isohexadecanoyllysylphophatidylglycerol + 0.00120806 Palmitoylcardiolipin (B. subtilis) + 0.000299945 Myristoylcardiolipin (B. subtilis) + 0.000408685 Stearoylcardiolipin (B. subtilis) + 0.00088427 Isoheptadecanoylcardiolipin (B. subtilis) + 0.00207778 Anteisoheptadecanoylcardiolipin (B. subtilis) + 0.00240926 Isopentadecanoylcardiolipin (B. subtilis) + 0.00408078 Anteisopentadecanoylcardiolipin (B. subtilis) + 0.000562093 Isohexadecanoylcardiolipin (B. subtilis) <=> Lipid composition of B. subtilis (rxn13568)